BioModels MODEL1112100000: Jönsson2005_WUSCHELexpression_ShootApicalMeristem (part 8 of 29)

Publication: PMID 15961462

This is a Systems Biology Markup Language (SBML) file, generated by MathSBML 2.5.13 (4 May 2006) 13-May-2006 20:05:11.205513. SBML is a form of XML, and most XML files will not display properly in an internet browser. To view the contents of an XML file use the "Page Source" or equivalent button on you browser.

547. Production of Y in Cell 41: Layer 1 Specifc Protein in Cell 41 [Cell 41] => Diffusible Wuschel Inhibitor in Cell 41 [Cell 41]
   rate = ky * L1SP_41
548. Production of Y in Cell 42: Layer 1 Specifc Protein in Cell 42 [Cell 42] => Diffusible Wuschel Inhibitor in Cell 42 [Cell 42]
   rate = ky * L1SP_42
549. Production of Y in Cell 43: Layer 1 Specifc Protein in Cell 43 [Cell 43] => Diffusible Wuschel Inhibitor in Cell 43 [Cell 43]
   rate = ky * L1SP_43
550. Production of Y in Cell 44: Layer 1 Specifc Protein in Cell 44 [Cell 44] => Diffusible Wuschel Inhibitor in Cell 44 [Cell 44]
   rate = ky * L1SP_44
551. Production of Y in Cell 45: Layer 1 Specifc Protein in Cell 45 [Cell 45] => Diffusible Wuschel Inhibitor in Cell 45 [Cell 45]
   rate = ky * L1SP_45
552. Production of Y in Cell 46: Layer 1 Specifc Protein in Cell 46 [Cell 46] => Diffusible Wuschel Inhibitor in Cell 46 [Cell 46]
   rate = ky * L1SP_46
553. Production of Y in Cell 47: Layer 1 Specifc Protein in Cell 47 [Cell 47] => Diffusible Wuschel Inhibitor in Cell 47 [Cell 47]
   rate = ky * L1SP_47
554. Production of Y in Cell 48: Layer 1 Specifc Protein in Cell 48 [Cell 48] => Diffusible Wuschel Inhibitor in Cell 48 [Cell 48]
   rate = ky * L1SP_48
555. Production of Y in Cell 49: Layer 1 Specifc Protein in Cell 49 [Cell 49] => Diffusible Wuschel Inhibitor in Cell 49 [Cell 49]
   rate = ky * L1SP_49
556. Production of Y in Cell 50: Layer 1 Specifc Protein in Cell 50 [Cell 50] => Diffusible Wuschel Inhibitor in Cell 50 [Cell 50]
   rate = ky * L1SP_50
557. Production of Y in Cell 51: Layer 1 Specifc Protein in Cell 51 [Cell 51] => Diffusible Wuschel Inhibitor in Cell 51 [Cell 51]
   rate = ky * L1SP_51
558. Production of Y in Cell 52: Layer 1 Specifc Protein in Cell 52 [Cell 52] => Diffusible Wuschel Inhibitor in Cell 52 [Cell 52]
   rate = ky * L1SP_52
559. Production of Y in Cell 53: Layer 1 Specifc Protein in Cell 53 [Cell 53] => Diffusible Wuschel Inhibitor in Cell 53 [Cell 53]
   rate = ky * L1SP_53
560. Production of Y in Cell 54: Layer 1 Specifc Protein in Cell 54 [Cell 54] => Diffusible Wuschel Inhibitor in Cell 54 [Cell 54]
   rate = ky * L1SP_54
561. Production of Y in Cell 55: Layer 1 Specifc Protein in Cell 55 [Cell 55] => Diffusible Wuschel Inhibitor in Cell 55 [Cell 55]
   rate = ky * L1SP_55
562. Production of Y in Cell 56: Layer 1 Specifc Protein in Cell 56 [Cell 56] => Diffusible Wuschel Inhibitor in Cell 56 [Cell 56]
   rate = ky * L1SP_56
563. Production of Y in Cell 57: Layer 1 Specifc Protein in Cell 57 [Cell 57] => Diffusible Wuschel Inhibitor in Cell 57 [Cell 57]
   rate = ky * L1SP_57
564. Production of Y in Cell 58: Layer 1 Specifc Protein in Cell 58 [Cell 58] => Diffusible Wuschel Inhibitor in Cell 58 [Cell 58]
   rate = ky * L1SP_58
565. Production of Y in Cell 59: Layer 1 Specifc Protein in Cell 59 [Cell 59] => Diffusible Wuschel Inhibitor in Cell 59 [Cell 59]
   rate = ky * L1SP_59
566. Production of Y in Cell 60: Layer 1 Specifc Protein in Cell 60 [Cell 60] => Diffusible Wuschel Inhibitor in Cell 60 [Cell 60]
   rate = ky * L1SP_60
567. Production of Y in Cell 61: Layer 1 Specifc Protein in Cell 61 [Cell 61] => Diffusible Wuschel Inhibitor in Cell 61 [Cell 61]
   rate = ky * L1SP_61
568. Production of Y in Cell 62: Layer 1 Specifc Protein in Cell 62 [Cell 62] => Diffusible Wuschel Inhibitor in Cell 62 [Cell 62]
   rate = ky * L1SP_62
569. Production of Y in Cell 63: Layer 1 Specifc Protein in Cell 63 [Cell 63] => Diffusible Wuschel Inhibitor in Cell 63 [Cell 63]
   rate = ky * L1SP_63
570. Production of Y in Cell 64: Layer 1 Specifc Protein in Cell 64 [Cell 64] => Diffusible Wuschel Inhibitor in Cell 64 [Cell 64]
   rate = ky * L1SP_64
571. Production of Y in Cell 65: Layer 1 Specifc Protein in Cell 65 [Cell 65] => Diffusible Wuschel Inhibitor in Cell 65 [Cell 65]
   rate = ky * L1SP_65
572. Production of Y in Cell 66: Layer 1 Specifc Protein in Cell 66 [Cell 66] => Diffusible Wuschel Inhibitor in Cell 66 [Cell 66]
   rate = ky * L1SP_66
573. Production of Y in Cell 67: Layer 1 Specifc Protein in Cell 67 [Cell 67] => Diffusible Wuschel Inhibitor in Cell 67 [Cell 67]
   rate = ky * L1SP_67
574. Production of Y in Cell 68: Layer 1 Specifc Protein in Cell 68 [Cell 68] => Diffusible Wuschel Inhibitor in Cell 68 [Cell 68]
   rate = ky * L1SP_68
575. Production of Y in Cell 69: Layer 1 Specifc Protein in Cell 69 [Cell 69] => Diffusible Wuschel Inhibitor in Cell 69 [Cell 69]
   rate = ky * L1SP_69
576. Production of Y in Cell 70: Layer 1 Specifc Protein in Cell 70 [Cell 70] => Diffusible Wuschel Inhibitor in Cell 70 [Cell 70]
   rate = ky * L1SP_70
577. Production of Y in Cell 71: Layer 1 Specifc Protein in Cell 71 [Cell 71] => Diffusible Wuschel Inhibitor in Cell 71 [Cell 71]
   rate = ky * L1SP_71
578. Production of Y in Cell 72: Layer 1 Specifc Protein in Cell 72 [Cell 72] => Diffusible Wuschel Inhibitor in Cell 72 [Cell 72]
   rate = ky * L1SP_72
579. Production of Y in Cell 73: Layer 1 Specifc Protein in Cell 73 [Cell 73] => Diffusible Wuschel Inhibitor in Cell 73 [Cell 73]
   rate = ky * L1SP_73
580. Production of Y in Cell 74: Layer 1 Specifc Protein in Cell 74 [Cell 74] => Diffusible Wuschel Inhibitor in Cell 74 [Cell 74]
   rate = ky * L1SP_74
581. Production of Y in Cell 75: Layer 1 Specifc Protein in Cell 75 [Cell 75] => Diffusible Wuschel Inhibitor in Cell 75 [Cell 75]
   rate = ky * L1SP_75
582. Production of Y in Cell 76: Layer 1 Specifc Protein in Cell 76 [Cell 76] => Diffusible Wuschel Inhibitor in Cell 76 [Cell 76]
   rate = ky * L1SP_76
583. Production of Y in Cell 77: Layer 1 Specifc Protein in Cell 77 [Cell 77] => Diffusible Wuschel Inhibitor in Cell 77 [Cell 77]
   rate = ky * L1SP_77
584. Production of Y in Cell 78: Layer 1 Specifc Protein in Cell 78 [Cell 78] => Diffusible Wuschel Inhibitor in Cell 78 [Cell 78]
   rate = ky * L1SP_78
585. Production of Y in Cell 79: Layer 1 Specifc Protein in Cell 79 [Cell 79] => Diffusible Wuschel Inhibitor in Cell 79 [Cell 79]
   rate = ky * L1SP_79
586. Production of Y in Cell 80: Layer 1 Specifc Protein in Cell 80 [Cell 80] => Diffusible Wuschel Inhibitor in Cell 80 [Cell 80]
   rate = ky * L1SP_80
587. Production of Y in Cell 81: Layer 1 Specifc Protein in Cell 81 [Cell 81] => Diffusible Wuschel Inhibitor in Cell 81 [Cell 81]
   rate = ky * L1SP_81
588. Production of Y in Cell 82: Layer 1 Specifc Protein in Cell 82 [Cell 82] => Diffusible Wuschel Inhibitor in Cell 82 [Cell 82]
   rate = ky * L1SP_82
589. Production of Y in Cell 83: Layer 1 Specifc Protein in Cell 83 [Cell 83] => Diffusible Wuschel Inhibitor in Cell 83 [Cell 83]
   rate = ky * L1SP_83
590. Production of Y in Cell 84: Layer 1 Specifc Protein in Cell 84 [Cell 84] => Diffusible Wuschel Inhibitor in Cell 84 [Cell 84]
   rate = ky * L1SP_84
591. Production of Y in Cell 85: Layer 1 Specifc Protein in Cell 85 [Cell 85] => Diffusible Wuschel Inhibitor in Cell 85 [Cell 85]
   rate = ky * L1SP_85
592. Production of Y in Cell 86: Layer 1 Specifc Protein in Cell 86 [Cell 86] => Diffusible Wuschel Inhibitor in Cell 86 [Cell 86]
   rate = ky * L1SP_86
593. Production of Y in Cell 87: Layer 1 Specifc Protein in Cell 87 [Cell 87] => Diffusible Wuschel Inhibitor in Cell 87 [Cell 87]
   rate = ky * L1SP_87
594. Production of Y in Cell 88: Layer 1 Specifc Protein in Cell 88 [Cell 88] => Diffusible Wuschel Inhibitor in Cell 88 [Cell 88]
   rate = ky * L1SP_88
595. Production of Y in Cell 89: Layer 1 Specifc Protein in Cell 89 [Cell 89] => Diffusible Wuschel Inhibitor in Cell 89 [Cell 89]
   rate = ky * L1SP_89
596. Production of Y in Cell 90: Layer 1 Specifc Protein in Cell 90 [Cell 90] => Diffusible Wuschel Inhibitor in Cell 90 [Cell 90]
   rate = ky * L1SP_90
597. Production of Y in Cell 91: Layer 1 Specifc Protein in Cell 91 [Cell 91] => Diffusible Wuschel Inhibitor in Cell 91 [Cell 91]
   rate = ky * L1SP_91
598. Production of Y in Cell 92: Layer 1 Specifc Protein in Cell 92 [Cell 92] => Diffusible Wuschel Inhibitor in Cell 92 [Cell 92]
   rate = ky * L1SP_92
599. Production of Y in Cell 93: Layer 1 Specifc Protein in Cell 93 [Cell 93] => Diffusible Wuschel Inhibitor in Cell 93 [Cell 93]
   rate = ky * L1SP_93
600. Production of Y in Cell 94: Layer 1 Specifc Protein in Cell 94 [Cell 94] => Diffusible Wuschel Inhibitor in Cell 94 [Cell 94]
   rate = ky * L1SP_94
601. Production of Y in Cell 95: Layer 1 Specifc Protein in Cell 95 [Cell 95] => Diffusible Wuschel Inhibitor in Cell 95 [Cell 95]
   rate = ky * L1SP_95
602. Production of Y in Cell 96: Layer 1 Specifc Protein in Cell 96 [Cell 96] => Diffusible Wuschel Inhibitor in Cell 96 [Cell 96]
   rate = ky * L1SP_96
603. Production of Y in Cell 97: Layer 1 Specifc Protein in Cell 97 [Cell 97] => Diffusible Wuschel Inhibitor in Cell 97 [Cell 97]
   rate = ky * L1SP_97
604. Production of Y in Cell 98: Layer 1 Specifc Protein in Cell 98 [Cell 98] => Diffusible Wuschel Inhibitor in Cell 98 [Cell 98]
   rate = ky * L1SP_98
605. Production of Y in Cell 99: Layer 1 Specifc Protein in Cell 99 [Cell 99] => Diffusible Wuschel Inhibitor in Cell 99 [Cell 99]
   rate = ky * L1SP_99
606. Production of Y in Cell 100: Layer 1 Specifc Protein in Cell 100 [Cell 100] => Diffusible Wuschel Inhibitor in Cell 100 [Cell 100]
   rate = ky * L1SP_100
607. Production of Y in Cell 101: Layer 1 Specifc Protein in Cell 101 [Cell 101] => Diffusible Wuschel Inhibitor in Cell 101 [Cell 101]
   rate = ky * L1SP_101
608. Production of Y in Cell 102: Layer 1 Specifc Protein in Cell 102 [Cell 102] => Diffusible Wuschel Inhibitor in Cell 102 [Cell 102]
   rate = ky * L1SP_102
609. Production of Y in Cell 103: Layer 1 Specifc Protein in Cell 103 [Cell 103] => Diffusible Wuschel Inhibitor in Cell 103 [Cell 103]
   rate = ky * L1SP_103
610. Production of Y in Cell 104: Layer 1 Specifc Protein in Cell 104 [Cell 104] => Diffusible Wuschel Inhibitor in Cell 104 [Cell 104]
   rate = ky * L1SP_104
611. Production of Y in Cell 105: Layer 1 Specifc Protein in Cell 105 [Cell 105] => Diffusible Wuschel Inhibitor in Cell 105 [Cell 105]
   rate = ky * L1SP_105
612. Production of Y in Cell 106: Layer 1 Specifc Protein in Cell 106 [Cell 106] => Diffusible Wuschel Inhibitor in Cell 106 [Cell 106]
   rate = ky * L1SP_106
613. Production of Y in Cell 107: Layer 1 Specifc Protein in Cell 107 [Cell 107] => Diffusible Wuschel Inhibitor in Cell 107 [Cell 107]
   rate = ky * L1SP_107
614. Production of Y in Cell 108: Layer 1 Specifc Protein in Cell 108 [Cell 108] => Diffusible Wuschel Inhibitor in Cell 108 [Cell 108]
   rate = ky * L1SP_108
615. Production of Y in Cell 109: Layer 1 Specifc Protein in Cell 109 [Cell 109] => Diffusible Wuschel Inhibitor in Cell 109 [Cell 109]
   rate = ky * L1SP_109
616. Production of Y in Cell 110: Layer 1 Specifc Protein in Cell 110 [Cell 110] => Diffusible Wuschel Inhibitor in Cell 110 [Cell 110]
   rate = ky * L1SP_110
617. Production of Y in Cell 111: Layer 1 Specifc Protein in Cell 111 [Cell 111] => Diffusible Wuschel Inhibitor in Cell 111 [Cell 111]
   rate = ky * L1SP_111
618. Production of Y in Cell 112: Layer 1 Specifc Protein in Cell 112 [Cell 112] => Diffusible Wuschel Inhibitor in Cell 112 [Cell 112]
   rate = ky * L1SP_112
619. Production of Y in Cell 113: Layer 1 Specifc Protein in Cell 113 [Cell 113] => Diffusible Wuschel Inhibitor in Cell 113 [Cell 113]
   rate = ky * L1SP_113
620. Production of Y in Cell 114: Layer 1 Specifc Protein in Cell 114 [Cell 114] => Diffusible Wuschel Inhibitor in Cell 114 [Cell 114]
   rate = ky * L1SP_114
621. Production of Y in Cell 115: Layer 1 Specifc Protein in Cell 115 [Cell 115] => Diffusible Wuschel Inhibitor in Cell 115 [Cell 115]
   rate = ky * L1SP_115
622. Production of Y in Cell 116: Layer 1 Specifc Protein in Cell 116 [Cell 116] => Diffusible Wuschel Inhibitor in Cell 116 [Cell 116]
   rate = ky * L1SP_116
623. Production of Y in Cell 117: Layer 1 Specifc Protein in Cell 117 [Cell 117] => Diffusible Wuschel Inhibitor in Cell 117 [Cell 117]
   rate = ky * L1SP_117
624. Production of Y in Cell 118: Layer 1 Specifc Protein in Cell 118 [Cell 118] => Diffusible Wuschel Inhibitor in Cell 118 [Cell 118]
   rate = ky * L1SP_118
625. Production of Y in Cell 119: Layer 1 Specifc Protein in Cell 119 [Cell 119] => Diffusible Wuschel Inhibitor in Cell 119 [Cell 119]
   rate = ky * L1SP_119
626. Production of Y in Cell 120: Layer 1 Specifc Protein in Cell 120 [Cell 120] => Diffusible Wuschel Inhibitor in Cell 120 [Cell 120]
   rate = ky * L1SP_120
627. Production of Y in Cell 121: Layer 1 Specifc Protein in Cell 121 [Cell 121] => Diffusible Wuschel Inhibitor in Cell 121 [Cell 121]
   rate = ky * L1SP_121
628. Production of Y in Cell 122: Layer 1 Specifc Protein in Cell 122 [Cell 122] => Diffusible Wuschel Inhibitor in Cell 122 [Cell 122]
   rate = ky * L1SP_122
629. Production of Y in Cell 123: Layer 1 Specifc Protein in Cell 123 [Cell 123] => Diffusible Wuschel Inhibitor in Cell 123 [Cell 123]
   rate = ky * L1SP_123
630. Production of Y in Cell 124: Layer 1 Specifc Protein in Cell 124 [Cell 124] => Diffusible Wuschel Inhibitor in Cell 124 [Cell 124]
   rate = ky * L1SP_124
631. Production of Y in Cell 125: Layer 1 Specifc Protein in Cell 125 [Cell 125] => Diffusible Wuschel Inhibitor in Cell 125 [Cell 125]
   rate = ky * L1SP_125
632. Production of Y in Cell 126: Layer 1 Specifc Protein in Cell 126 [Cell 126] => Diffusible Wuschel Inhibitor in Cell 126 [Cell 126]
   rate = ky * L1SP_126
633. Production of Y in Cell 127: Layer 1 Specifc Protein in Cell 127 [Cell 127] => Diffusible Wuschel Inhibitor in Cell 127 [Cell 127]
   rate = ky * L1SP_127
634. Production of Y in Cell 128: Layer 1 Specifc Protein in Cell 128 [Cell 128] => Diffusible Wuschel Inhibitor in Cell 128 [Cell 128]
   rate = ky * L1SP_128
635. Production of Y in Cell 129: Layer 1 Specifc Protein in Cell 129 [Cell 129] => Diffusible Wuschel Inhibitor in Cell 129 [Cell 129]
   rate = ky * L1SP_129
636. Production of Y in Cell 130: Layer 1 Specifc Protein in Cell 130 [Cell 130] => Diffusible Wuschel Inhibitor in Cell 130 [Cell 130]
   rate = ky * L1SP_130
637. Production of Y in Cell 131: Layer 1 Specifc Protein in Cell 131 [Cell 131] => Diffusible Wuschel Inhibitor in Cell 131 [Cell 131]
   rate = ky * L1SP_131
638. Production of Y in Cell 132: Layer 1 Specifc Protein in Cell 132 [Cell 132] => Diffusible Wuschel Inhibitor in Cell 132 [Cell 132]
   rate = ky * L1SP_132
639. Production of Y in Cell 133: Layer 1 Specifc Protein in Cell 133 [Cell 133] => Diffusible Wuschel Inhibitor in Cell 133 [Cell 133]
   rate = ky * L1SP_133
640. Production of Y in Cell 134: Layer 1 Specifc Protein in Cell 134 [Cell 134] => Diffusible Wuschel Inhibitor in Cell 134 [Cell 134]
   rate = ky * L1SP_134
641. Production of Y in Cell 135: Layer 1 Specifc Protein in Cell 135 [Cell 135] => Diffusible Wuschel Inhibitor in Cell 135 [Cell 135]
   rate = ky * L1SP_135
642. Production of Y in Cell 136: Layer 1 Specifc Protein in Cell 136 [Cell 136] => Diffusible Wuschel Inhibitor in Cell 136 [Cell 136]
   rate = ky * L1SP_136
643. Production of Y in Cell 137: Layer 1 Specifc Protein in Cell 137 [Cell 137] => Diffusible Wuschel Inhibitor in Cell 137 [Cell 137]
   rate = ky * L1SP_137
644. Production of Y in Cell 138: Layer 1 Specifc Protein in Cell 138 [Cell 138] => Diffusible Wuschel Inhibitor in Cell 138 [Cell 138]
   rate = ky * L1SP_138
645. Production of Y in Cell 139: Layer 1 Specifc Protein in Cell 139 [Cell 139] => Diffusible Wuschel Inhibitor in Cell 139 [Cell 139]
   rate = ky * L1SP_139
646. Production of Y in Cell 140: Layer 1 Specifc Protein in Cell 140 [Cell 140] => Diffusible Wuschel Inhibitor in Cell 140 [Cell 140]
   rate = ky * L1SP_140
647. Production of Y in Cell 141: Layer 1 Specifc Protein in Cell 141 [Cell 141] => Diffusible Wuschel Inhibitor in Cell 141 [Cell 141]
   rate = ky * L1SP_141
648. Production of Y in Cell 142: Layer 1 Specifc Protein in Cell 142 [Cell 142] => Diffusible Wuschel Inhibitor in Cell 142 [Cell 142]
   rate = ky * L1SP_142
649. Production of Y in Cell 143: Layer 1 Specifc Protein in Cell 143 [Cell 143] => Diffusible Wuschel Inhibitor in Cell 143 [Cell 143]
   rate = ky * L1SP_143
650. Production of Y in Cell 144: Layer 1 Specifc Protein in Cell 144 [Cell 144] => Diffusible Wuschel Inhibitor in Cell 144 [Cell 144]
   rate = ky * L1SP_144
651. Production of Y in Cell 145: Layer 1 Specifc Protein in Cell 145 [Cell 145] => Diffusible Wuschel Inhibitor in Cell 145 [Cell 145]
   rate = ky * L1SP_145
652. Production of Y in Cell 146: Layer 1 Specifc Protein in Cell 146 [Cell 146] => Diffusible Wuschel Inhibitor in Cell 146 [Cell 146]
   rate = ky * L1SP_146
653. Production of Y in Cell 147: Layer 1 Specifc Protein in Cell 147 [Cell 147] => Diffusible Wuschel Inhibitor in Cell 147 [Cell 147]
   rate = ky * L1SP_147
654. Production of Y in Cell 148: Layer 1 Specifc Protein in Cell 148 [Cell 148] => Diffusible Wuschel Inhibitor in Cell 148 [Cell 148]
   rate = ky * L1SP_148
655. Production of Y in Cell 149: Layer 1 Specifc Protein in Cell 149 [Cell 149] => Diffusible Wuschel Inhibitor in Cell 149 [Cell 149]
   rate = ky * L1SP_149
656. Production of Y in Cell 150: Layer 1 Specifc Protein in Cell 150 [Cell 150] => Diffusible Wuschel Inhibitor in Cell 150 [Cell 150]
   rate = ky * L1SP_150
657. Production of Y in Cell 151: Layer 1 Specifc Protein in Cell 151 [Cell 151] => Diffusible Wuschel Inhibitor in Cell 151 [Cell 151]
   rate = ky * L1SP_151
658. Production of Y in Cell 152: Layer 1 Specifc Protein in Cell 152 [Cell 152] => Diffusible Wuschel Inhibitor in Cell 152 [Cell 152]
   rate = ky * L1SP_152
659. Production of Y in Cell 153: Layer 1 Specifc Protein in Cell 153 [Cell 153] => Diffusible Wuschel Inhibitor in Cell 153 [Cell 153]
   rate = ky * L1SP_153
660. Production of Y in Cell 154: Layer 1 Specifc Protein in Cell 154 [Cell 154] => Diffusible Wuschel Inhibitor in Cell 154 [Cell 154]
   rate = ky * L1SP_154
661. Production of Y in Cell 155: Layer 1 Specifc Protein in Cell 155 [Cell 155] => Diffusible Wuschel Inhibitor in Cell 155 [Cell 155]
   rate = ky * L1SP_155
662. Production of Y in Cell 156: Layer 1 Specifc Protein in Cell 156 [Cell 156] => Diffusible Wuschel Inhibitor in Cell 156 [Cell 156]
   rate = ky * L1SP_156
663. Production of Y in Cell 157: Layer 1 Specifc Protein in Cell 157 [Cell 157] => Diffusible Wuschel Inhibitor in Cell 157 [Cell 157]
   rate = ky * L1SP_157
664. Production of Y in Cell 158: Layer 1 Specifc Protein in Cell 158 [Cell 158] => Diffusible Wuschel Inhibitor in Cell 158 [Cell 158]
   rate = ky * L1SP_158
665. Production of Y in Cell 159: Layer 1 Specifc Protein in Cell 159 [Cell 159] => Diffusible Wuschel Inhibitor in Cell 159 [Cell 159]
   rate = ky * L1SP_159
666. Production of Y in Cell 160: Layer 1 Specifc Protein in Cell 160 [Cell 160] => Diffusible Wuschel Inhibitor in Cell 160 [Cell 160]
   rate = ky * L1SP_160
667. Production of Y in Cell 161: Layer 1 Specifc Protein in Cell 161 [Cell 161] => Diffusible Wuschel Inhibitor in Cell 161 [Cell 161]
   rate = ky * L1SP_161
668. Production of Y in Cell 162: Layer 1 Specifc Protein in Cell 162 [Cell 162] => Diffusible Wuschel Inhibitor in Cell 162 [Cell 162]
   rate = ky * L1SP_162
669. Production of Y in Cell 163: Layer 1 Specifc Protein in Cell 163 [Cell 163] => Diffusible Wuschel Inhibitor in Cell 163 [Cell 163]
   rate = ky * L1SP_163
670. Production of Y in Cell 164: Layer 1 Specifc Protein in Cell 164 [Cell 164] => Diffusible Wuschel Inhibitor in Cell 164 [Cell 164]
   rate = ky * L1SP_164
671. Production of Y in Cell 165: Layer 1 Specifc Protein in Cell 165 [Cell 165] => Diffusible Wuschel Inhibitor in Cell 165 [Cell 165]
   rate = ky * L1SP_165
672. Production of Y in Cell 166: Layer 1 Specifc Protein in Cell 166 [Cell 166] => Diffusible Wuschel Inhibitor in Cell 166 [Cell 166]
   rate = ky * L1SP_166
673. Production of Y in Cell 167: Layer 1 Specifc Protein in Cell 167 [Cell 167] => Diffusible Wuschel Inhibitor in Cell 167 [Cell 167]
   rate = ky * L1SP_167
674. Production of Y in Cell 168: Layer 1 Specifc Protein in Cell 168 [Cell 168] => Diffusible Wuschel Inhibitor in Cell 168 [Cell 168]
   rate = ky * L1SP_168
675. Production of Y in Cell 169: Layer 1 Specifc Protein in Cell 169 [Cell 169] => Diffusible Wuschel Inhibitor in Cell 169 [Cell 169]
   rate = ky * L1SP_169
676. Production of Y in Cell 170: Layer 1 Specifc Protein in Cell 170 [Cell 170] => Diffusible Wuschel Inhibitor in Cell 170 [Cell 170]
   rate = ky * L1SP_170
677. Production of Y in Cell 171: Layer 1 Specifc Protein in Cell 171 [Cell 171] => Diffusible Wuschel Inhibitor in Cell 171 [Cell 171]
   rate = ky * L1SP_171
678. Production of Y in Cell 172: Layer 1 Specifc Protein in Cell 172 [Cell 172] => Diffusible Wuschel Inhibitor in Cell 172 [Cell 172]
   rate = ky * L1SP_172
679. Production of Y in Cell 173: Layer 1 Specifc Protein in Cell 173 [Cell 173] => Diffusible Wuschel Inhibitor in Cell 173 [Cell 173]
   rate = ky * L1SP_173
680. Production of Y in Cell 174: Layer 1 Specifc Protein in Cell 174 [Cell 174] => Diffusible Wuschel Inhibitor in Cell 174 [Cell 174]
   rate = ky * L1SP_174
681. Production of Y in Cell 175: Layer 1 Specifc Protein in Cell 175 [Cell 175] => Diffusible Wuschel Inhibitor in Cell 175 [Cell 175]
   rate = ky * L1SP_175
682. Production of Y in Cell 176: Layer 1 Specifc Protein in Cell 176 [Cell 176] => Diffusible Wuschel Inhibitor in Cell 176 [Cell 176]
   rate = ky * L1SP_176
683. Production of Y in Cell 177: Layer 1 Specifc Protein in Cell 177 [Cell 177] => Diffusible Wuschel Inhibitor in Cell 177 [Cell 177]
   rate = ky * L1SP_177
684. Production of Y in Cell 178: Layer 1 Specifc Protein in Cell 178 [Cell 178] => Diffusible Wuschel Inhibitor in Cell 178 [Cell 178]
   rate = ky * L1SP_178
685. Production of Y in Cell 179: Layer 1 Specifc Protein in Cell 179 [Cell 179] => Diffusible Wuschel Inhibitor in Cell 179 [Cell 179]
   rate = ky * L1SP_179
686. Production of Y in Cell 180: Layer 1 Specifc Protein in Cell 180 [Cell 180] => Diffusible Wuschel Inhibitor in Cell 180 [Cell 180]
   rate = ky * L1SP_180
687. Production of Y in Cell 181: Layer 1 Specifc Protein in Cell 181 [Cell 181] => Diffusible Wuschel Inhibitor in Cell 181 [Cell 181]
   rate = ky * L1SP_181
688. Production of Y in Cell 182: Layer 1 Specifc Protein in Cell 182 [Cell 182] => Diffusible Wuschel Inhibitor in Cell 182 [Cell 182]
   rate = ky * L1SP_182
689. Production of Y in Cell 183: Layer 1 Specifc Protein in Cell 183 [Cell 183] => Diffusible Wuschel Inhibitor in Cell 183 [Cell 183]
   rate = ky * L1SP_183
690. Production of Y in Cell 184: Layer 1 Specifc Protein in Cell 184 [Cell 184] => Diffusible Wuschel Inhibitor in Cell 184 [Cell 184]
   rate = ky * L1SP_184
691. Production of Y in Cell 185: Layer 1 Specifc Protein in Cell 185 [Cell 185] => Diffusible Wuschel Inhibitor in Cell 185 [Cell 185]
   rate = ky * L1SP_185
692. Production of Y in Cell 186: Layer 1 Specifc Protein in Cell 186 [Cell 186] => Diffusible Wuschel Inhibitor in Cell 186 [Cell 186]
   rate = ky * L1SP_186
693. Production of Y in Cell 187: Layer 1 Specifc Protein in Cell 187 [Cell 187] => Diffusible Wuschel Inhibitor in Cell 187 [Cell 187]
   rate = ky * L1SP_187
694. Production of Y in Cell 188: Layer 1 Specifc Protein in Cell 188 [Cell 188] => Diffusible Wuschel Inhibitor in Cell 188 [Cell 188]
   rate = ky * L1SP_188
695. Production of Y in Cell 189: Layer 1 Specifc Protein in Cell 189 [Cell 189] => Diffusible Wuschel Inhibitor in Cell 189 [Cell 189]
   rate = ky * L1SP_189
696. Production of Y in Cell 190: Layer 1 Specifc Protein in Cell 190 [Cell 190] => Diffusible Wuschel Inhibitor in Cell 190 [Cell 190]
   rate = ky * L1SP_190
697. Production of Y in Cell 191: Layer 1 Specifc Protein in Cell 191 [Cell 191] => Diffusible Wuschel Inhibitor in Cell 191 [Cell 191]
   rate = ky * L1SP_191
698. Production of Y in Cell 192: Layer 1 Specifc Protein in Cell 192 [Cell 192] => Diffusible Wuschel Inhibitor in Cell 192 [Cell 192]
   rate = ky * L1SP_192
699. Production of Y in Cell 193: Layer 1 Specifc Protein in Cell 193 [Cell 193] => Diffusible Wuschel Inhibitor in Cell 193 [Cell 193]
   rate = ky * L1SP_193
700. Production of Y in Cell 194: Layer 1 Specifc Protein in Cell 194 [Cell 194] => Diffusible Wuschel Inhibitor in Cell 194 [Cell 194]
   rate = ky * L1SP_194
701. Production of Y in Cell 195: Layer 1 Specifc Protein in Cell 195 [Cell 195] => Diffusible Wuschel Inhibitor in Cell 195 [Cell 195]
   rate = ky * L1SP_195
702. Production of Y in Cell 196: Layer 1 Specifc Protein in Cell 196 [Cell 196] => Diffusible Wuschel Inhibitor in Cell 196 [Cell 196]
   rate = ky * L1SP_196
703. Production of Y in Cell 197: Layer 1 Specifc Protein in Cell 197 [Cell 197] => Diffusible Wuschel Inhibitor in Cell 197 [Cell 197]
   rate = ky * L1SP_197
704. Production of Y in Cell 198: Layer 1 Specifc Protein in Cell 198 [Cell 198] => Diffusible Wuschel Inhibitor in Cell 198 [Cell 198]
   rate = ky * L1SP_198
705. Production of Y in Cell 199: Layer 1 Specifc Protein in Cell 199 [Cell 199] => Diffusible Wuschel Inhibitor in Cell 199 [Cell 199]
   rate = ky * L1SP_199
706. Production of Y in Cell 200: Layer 1 Specifc Protein in Cell 200 [Cell 200] => Diffusible Wuschel Inhibitor in Cell 200 [Cell 200]
   rate = ky * L1SP_200
707. Production of Y in Cell 201: Layer 1 Specifc Protein in Cell 201 [Cell 201] => Diffusible Wuschel Inhibitor in Cell 201 [Cell 201]
   rate = ky * L1SP_201
708. Production of Y in Cell 202: Layer 1 Specifc Protein in Cell 202 [Cell 202] => Diffusible Wuschel Inhibitor in Cell 202 [Cell 202]
   rate = ky * L1SP_202
709. Production of Y in Cell 203: Layer 1 Specifc Protein in Cell 203 [Cell 203] => Diffusible Wuschel Inhibitor in Cell 203 [Cell 203]
   rate = ky * L1SP_203
710. Production of Y in Cell 204: Layer 1 Specifc Protein in Cell 204 [Cell 204] => Diffusible Wuschel Inhibitor in Cell 204 [Cell 204]
   rate = ky * L1SP_204
711. Production of Y in Cell 205: Layer 1 Specifc Protein in Cell 205 [Cell 205] => Diffusible Wuschel Inhibitor in Cell 205 [Cell 205]
   rate = ky * L1SP_205
712. Production of Y in Cell 206: Layer 1 Specifc Protein in Cell 206 [Cell 206] => Diffusible Wuschel Inhibitor in Cell 206 [Cell 206]
   rate = ky * L1SP_206
713. Production of Y in Cell 207: Layer 1 Specifc Protein in Cell 207 [Cell 207] => Diffusible Wuschel Inhibitor in Cell 207 [Cell 207]
   rate = ky * L1SP_207
714. Production of Y in Cell 208: Layer 1 Specifc Protein in Cell 208 [Cell 208] => Diffusible Wuschel Inhibitor in Cell 208 [Cell 208]
   rate = ky * L1SP_208
715. Production of Y in Cell 209: Layer 1 Specifc Protein in Cell 209 [Cell 209] => Diffusible Wuschel Inhibitor in Cell 209 [Cell 209]
   rate = ky * L1SP_209
716. Production of Y in Cell 210: Layer 1 Specifc Protein in Cell 210 [Cell 210] => Diffusible Wuschel Inhibitor in Cell 210 [Cell 210]
   rate = ky * L1SP_210
717. Production of Y in Cell 211: Layer 1 Specifc Protein in Cell 211 [Cell 211] => Diffusible Wuschel Inhibitor in Cell 211 [Cell 211]
   rate = ky * L1SP_211
718. Production of Y in Cell 212: Layer 1 Specifc Protein in Cell 212 [Cell 212] => Diffusible Wuschel Inhibitor in Cell 212 [Cell 212]
   rate = ky * L1SP_212
719. Production of Y in Cell 213: Layer 1 Specifc Protein in Cell 213 [Cell 213] => Diffusible Wuschel Inhibitor in Cell 213 [Cell 213]
   rate = ky * L1SP_213
720. Production of Y in Cell 214: Layer 1 Specifc Protein in Cell 214 [Cell 214] => Diffusible Wuschel Inhibitor in Cell 214 [Cell 214]
   rate = ky * L1SP_214
721. Production of Y in Cell 215: Layer 1 Specifc Protein in Cell 215 [Cell 215] => Diffusible Wuschel Inhibitor in Cell 215 [Cell 215]
   rate = ky * L1SP_215
722. Production of Y in Cell 216: Layer 1 Specifc Protein in Cell 216 [Cell 216] => Diffusible Wuschel Inhibitor in Cell 216 [Cell 216]
   rate = ky * L1SP_216
723. Production of Y in Cell 217: Layer 1 Specifc Protein in Cell 217 [Cell 217] => Diffusible Wuschel Inhibitor in Cell 217 [Cell 217]
   rate = ky * L1SP_217
724. Production of Y in Cell 218: Layer 1 Specifc Protein in Cell 218 [Cell 218] => Diffusible Wuschel Inhibitor in Cell 218 [Cell 218]
   rate = ky * L1SP_218
725. Production of Y in Cell 219: Layer 1 Specifc Protein in Cell 219 [Cell 219] => Diffusible Wuschel Inhibitor in Cell 219 [Cell 219]
   rate = ky * L1SP_219
726. Production of Y in Cell 220: Layer 1 Specifc Protein in Cell 220 [Cell 220] => Diffusible Wuschel Inhibitor in Cell 220 [Cell 220]
   rate = ky * L1SP_220
727. Production of Y in Cell 221: Layer 1 Specifc Protein in Cell 221 [Cell 221] => Diffusible Wuschel Inhibitor in Cell 221 [Cell 221]
   rate = ky * L1SP_221
728. Production of Y in Cell 222: Layer 1 Specifc Protein in Cell 222 [Cell 222] => Diffusible Wuschel Inhibitor in Cell 222 [Cell 222]
   rate = ky * L1SP_222
729. Production of Y in Cell 223: Layer 1 Specifc Protein in Cell 223 [Cell 223] => Diffusible Wuschel Inhibitor in Cell 223 [Cell 223]
   rate = ky * L1SP_223
730. Production of Y in Cell 224: Layer 1 Specifc Protein in Cell 224 [Cell 224] => Diffusible Wuschel Inhibitor in Cell 224 [Cell 224]
   rate = ky * L1SP_224
731. Production of Y in Cell 225: Layer 1 Specifc Protein in Cell 225 [Cell 225] => Diffusible Wuschel Inhibitor in Cell 225 [Cell 225]
   rate = ky * L1SP_225
732. Production of Y in Cell 226: Layer 1 Specifc Protein in Cell 226 [Cell 226] => Diffusible Wuschel Inhibitor in Cell 226 [Cell 226]
   rate = ky * L1SP_226
733. Production of Y in Cell 227: Layer 1 Specifc Protein in Cell 227 [Cell 227] => Diffusible Wuschel Inhibitor in Cell 227 [Cell 227]
   rate = ky * L1SP_227
734. Production of Y in Cell 228: Layer 1 Specifc Protein in Cell 228 [Cell 228] => Diffusible Wuschel Inhibitor in Cell 228 [Cell 228]
   rate = ky * L1SP_228